A KEGG ortholog group

[Functional classification]
- KEGG Orthology (KO) > Brite Hierarchies > Protein families: signaling and cellular processes > Transporters
- Transporters > Major facilitator superfamily (MFS) > Sugar transporters > Sugar porter (SP) family

The ortholog described above: MFS transporter, SP family, sugar:H+ symporter
KEGG ortholog K24193
Symbol: STP

[Genes in model organisms]
- Arabidopsis thaliana (thale cress): STP2, STP1, AT1G34580, STP9, STP14, STP6, STP4, AT3G19940, STP7, STP12, STP11, AT5G26250, MSS1, AT5G61520
- Oryza sativa japonica (Japanese rice): 107276138, 4326342, 4326343, 4331286, 4332079, 4336012, 4336017, 4340073, MST3, 4342689, 4343590, 4346567, 4346714, 4347061, 4349384

[Cross-references]
- GO: 0005351
- TC: 2.A.1.1

[References]
- Schneidereit A et al. AtSTP11, a pollen tube-specific monosaccharide transporter in Arabidopsis. Planta 221:48-55 (2005) PMID:15565288
- Schneidereit A et al. Functional characterization and expression analyses of the glucose-specific AtSTP9 monosaccharide transporter in pollen of Arabidopsis. Plant Physiol 133:182-90 (2003) PMID:12970485
- Truernit E et al. The sink-specific and stress-regulated Arabidopsis STP4 gene: enhanced expression of a gene encoding a monosaccharide transporter by wounding, elicitors, and pathogen challenge. Plant Cell 8:2169-82 (1996) PMID:8989877
